Pathway figure: KEGG pathway analysis
Paper: Screening Preeclamptic Cord Plasma for Proteins Associated with Decreased Breast Cancer Susceptibility. Hoi Pang Low, et al. Genomics Proteomics Bioinformatics. 2013 Dec;11(6):335-344. PMC4357835, F2
Text mining of the figure suggests these Homo sapiens genes: F2R, TFPI, F3, F10, F2, F8, VWF, PROC, PLAT, PLAU, PLAUR, F12, CD59, C3, C6, C2, C4A

Caption: KEGG pathway analysis. KEGG pathway analysis shows the participation in complement and coagulation cascades of umbilical cord blood plasma proteins with expression exclusive to/up-regulated (red stars) or absent/down-regulated (blue stars) in preeclampsia.
